epsilon-Rhodomycinone <=> epsilon-Rhodomycin T
KEGG reaction R09336

[Equation]
epsilon-Rhodomycinone <=> epsilon-Rhodomycin T

[Compounds]
  epsilon-Rhodomycinone (C12425, C22H20O9)
  epsilon-Rhodomycin T (C18640, C30H35NO11)

[Substrate-product pairs]
  epsilon-Rhodomycinone / epsilon-Rhodomycin T (RC00049)

[Pathways]
  Biosynthesis of type II polyketide products (map01057)
  Biosynthesis of secondary metabolites (map01110)

[Comment]
  glycosyltransferase, rdmH, rhoG
